CXCL16 (Homo sapiens): relations recorded in Comparative Toxicogenomics Database
Pathway Commons computed the links between genes from records about chemicals. Many just mean that two genes share a chemical or a treatment in the cited papers.

CXCL16 controls expression of CXCL8 [PMID 34653535]; IL1A [PMID 34653535]; IL1B [PMID 34653535]; IL6 [PMID 34653535]; TGFA [PMID 34653535].
CXCL16 has its expression controlled by TGFB1 [PMID 30165855].
CXCL16 has its state changed by ALDH1A1 [PMID 16142401, 27793605]; ALDH1A2 [PMID 10862743, 12547725, 16142401, 16166285, 16368932, 16818722 and 4 more]; ALDH1A3 [PMID 16142401, 16207763, 16836633, 17473173, 17526768, 18831967 and 1 more]; CYP26A1 [PMID 16142401, 18059332]; CYP26B1 [PMID 16142401, 29379198]; HCAR2 [PMID 16142401, 16386710]; HCAR3 [PMID 16142401, 16386710]; HMOX1 [PMID 16142401, 21660147]; PPARG [PMID 16142401]; PTGDS [PMID 16142401, 16386710]; PTGS1 [PMID 16142401, 16386710]; RDH10 [PMID 16142401, 16982809]; SDR16C5 [PMID 16142401, 27793605].
CXCL16 is affected by 17beta-estradiol [PMID 30165855, 31614463]; Arsenic [PMID 24675094]; Arsenic Trioxide [PMID 25258189]; all-trans-retinoic acid [PMID 16142401, 33167477]; benzene [PMID 15929907, 17119257, 19162166]; benzo[a]pyrene [PMID 22228805, 23735875, 27901495, 32234424]; bis(2-chloroethyl) sulfide [PMID 25102026]; bis(2-ethylhexyl) phthalate [PMID 31163220]; butan-1-ol [PMID 29432896]; caffeine [PMID 35688186]; cyclosporin A [PMID 20106945]; endocannabinoid [PMID 30102254]; nickel atom [PMID 25583101]; nickel dichloride [PMID 26044615]; nickel sulfate [PMID 22714537]; perfluorononanoic acid [PMID 32588087]; potassium chromate [PMID 22714537]; quercetin [PMID 21632981]; sunitinib [PMID 31533062]; temozolomide [PMID 31758290]; valproic acid [PMID 23179753, 29154799]; zoledronic acid [PMID 24714768].
CXCL16 is in a complex with CXCR6.